Biosynthesis of aeruginosamide B, aeruginosamide C in Microcystis aeruginosa PCC 9432

Organism: Microcystis aeruginosa PCC 9432 (NCBI taxon 1160280)
Biosynthetic class: ribosomal, RiPP (RiPP type Cyanobactin)
Locus: CAIH01000183.1
Annotation: completeness complete, quality questionable.

Compounds
- aeruginosamide B: C32H38N4O4S, 574.2614 Da; class Linear; moieties N-prenyl; SMILES CC(C)(C=C)N[C@@H](CC1=CC=CC=C1)C(=O)N[C@@H](CC2=CC=CC=C2)C(=O)N3CCC[C@H]3C4=NC(=CS4)C(=O)OC; bioactivity: cytotoxic; structure evidence: NMR [doi:10.1016/j.chembiol.2013.06.015]; database ids npatlas:NPA024636
- aeruginosamide C: C37H47N5O5S, 673.3298 Da; class Linear; moieties N-prenyl; SMILES CC(C=C)(N[C@H](C(N[C@H](C(N1CCC[C@H]1C(N[C@H](C(C)C)C2=NC=C(C(OC)=O)S2)=O)=O)CC3=CC=CC=C3)=O)CC4=CC=CC=C4)C; bioactivity: cytotoxic; structure evidence: NMR [doi:10.1016/j.chembiol.2013.06.015]; database ids npatlas:NPA024637

Genes, in cluster order
- AgeG (MICCA_2630002, CCH92964.1; 1306 aa, - strand): C-terminal protease. predicted role: biosynthetic; domains PF00881, Peptidase_S8, cyanobactin_synth
- AgeF2 (MICCA_2630003, CCH92965.1; 324 aa, - strand): Prenyltransferase
- AgeF1 (MICCA_2630004, CCH92966.1; 571 aa, - strand): Methyltransferase/putative prenyl transferase. predicted role: biosynthetic, additional; domain order oMT; EC 2.1.1.41
- AgeD (MICCA_2630005, CCH92967.1; 775 aa, - strand): Heterocyclase. predicted role: biosynthetic, additional; domains Cyanobactin_D_RRE, NHLP_CD_RRE, Goadsporin_CD_RRE, YcaO, TIGR03604
- AgeB (MICCA_2630006, CCH92968.1; 83 aa, - strand): Hypothetical
- AgeA (MICCA_2630007, CCH92969.1; 657 aa, - strand): N-terminal protease. predicted role: biosynthetic; domains Peptidase_S8, cyanobactin_synth

Operon: AgeF1, AgeA, AgeF2, AgeB, AgeG, AgeD

References: PMID 23911585, doi:10.1016/j.chembiol.2013.06.015